# ATP:dihydrostreptomycin-6-phosphate 3'alpha-phosphotransferase
KEGG reaction R03395

## Equation
ATP + Dihydrostreptomycin 6-phosphate <=> ADP + Dihydrostreptomycin 3'alpha,6-bisphosphate

## Compounds
ATP (C00002, C10H16N5O13P3)
ADP (C00008, C10H15N5O10P2)
Dihydrostreptomycin 6-phosphate (C01221, C21H42N7O15P)
Dihydrostreptomycin 3'alpha,6-bisphosphate (C01280, C21H43N7O18P2)

## Substrate-product pairs
ATP / ADP (RC00002)
Dihydrostreptomycin 6-phosphate / Dihydrostreptomycin 3'alpha,6-bisphosphate (RC00017)

## Enzymes
dihydrostreptomycin-6-phosphate 3'alpha-kinase (EC 2.7.1.88)

## Cross-references
RHEA: 16284
